2,3-dihydroxybenzoyl-[MxcF aryl-carrier protein] (cpd48441) in ModelSEED biochemistry

formula C21H30N3O11PR2S, charge 0; SMILES *[NH2+][C@@H](COP(=O)([O-])OCC(C)(C)[C@@H](O)C(=O)NCCC(=O)NCCSC(=O)c1cccc(O)c1O)C(*)=O

MetaCyc 23-DHB-MxcF

Consumed in:
- 2,3-dihydroxybenzoyl-[MxcF aryl-carrier protein] + L-lysyl-[MxcG non-ribosomal peptide synthase] <=> H+ + a holo-[MxcF aryl-carrier protein] (rxn57456)
- 2,3-dihydroxybenzoyl-[MxcF aryl-carrier protein] + N6-(2,3-dihydsroxybenzoyl)-L-lysyl-[MxcG non-ribosomal peptide synthase] <=> H+ + a holo-[MxcF aryl-carrier protein] + N1,N6-(di-2,3-dihydroxybenzoyl)-L-lysyl-[MxcG non-ribosomal peptide synthase] (rxn57786)